V3Fuc,III3Fuc-nLc6Cer
KEGG glycan G00090
Also called: (Gal)3 (Glc)1 (GlcNAc)2 (LFuc)2 (Cer)1

Properties:
Mass: 1347.2 (Cer)
Composition: (Gal)3 (Glc)1 (GlcNAc)2 (LFuc)2 (Cer)1

Reactions:
GDP-L-fucose + V3Fuc-nLc6Cer <=> GDP + V3Fuc,III3Fuc-nLc6Cer (R06221, EC 2.4.1.152, 2.4.1.65)

Pathways:
Glycosphingolipid biosynthesis - lacto and neolacto series (map00601)

Classification:
Lipids > SP  Sphingolipids > SP05 Neutral glycosphingolipids > SP0505 Galbeta1-4GlcNAcbeta1-3Galbeta1-4Glc- (Neolacto series)
Cancer-associated carbohydrates [br08441.html] > Glycosphingolipid

Cross-references:
CCSD:  1544 2833 5391 9448 11915 11998 14846 16409 16466 16481 17007
17185 18417 18419 20739 21106 21746 21917 23137 25471 26184
26214 31696 33723 35918 36100 37580 43832 44581 45341 49126
GlycomeDB: 144
JCGGDB: JCGG-STR004798
LipidBank: GSG1388

References:
Holmes EH et al. Synthesis of type 1 and 2 lacto series glycolipid antigens in human colonic adenocarcinoma and derived cell lines is due to activation of a normally unexpressed beta 1----3N-acetylglucosaminyltransferase. J Biol Chem 262:15649-58 (1987) PMID:2960671
